L-phenylalanine biosynthesis in Salmonella typhimurium (strain LT2 / SGSC1412 / ATCC 700720)

Class: Amino-acid biosynthesis

Sub-pathway: L-phenylalanine from phenylpyruvate (ArAT route)
Step 1 of 1: Aromatic-amino-acid aminotransferase, gene tyrB (STM4248), UniProt P74861, EC 2.6.1.57
  an aromatic L-alpha-amino acid + 2-oxoglutarate = an aromatic oxo-acid + L-glutamate [RHEA:17533]
  Cofactors: pyridoxal 5'-phosphate
  Location: Cytoplasm
